Map: Other RAS signaling (cancer)
KEGG network variation map nt06213, Homo sapiens
Category: Disease view; Cancer signaling

## Members
EGF-EGFR-RAS-RASSF1 signaling pathway (N00096): EGF -> EGFR -> GRB2 -> SOS -> RAS -> (RASSF1+RASSF5) -> STK4
Loss of RASSF1 to RAS-RASSF1 signaling pathway (N00097): RAS // (RASSF1*+RASSF5) // STK4
EGF-EGFR-RAS-RalGDS signaling pathway (N00103): EGF -> EGFR -> GRB2 -> SOS -> RAS -> RALGDS -> RAL
Mutation-activated KRAS to RalGDS signaling pathway (N00104): KRAS* -> RALGDS -> RAL
